Reaction: UDP-3-O-[(3R)-3-hydroxytetradecanoyl]-alpha-D-glucosamine (MNXM1364403) + (3R)-3-Hydroxytetradecanoyl-[acyl-carrier protein] (MNXM728567) = UDP-2-N,3-O-bis[(3R)-3-hydroxytetradecanoyl]-alpha-D-glucosamine (MNXM722355) + ACP (MNXM740696)
Not balanced or not checked.
Compounds:
- UDP-3-O-[(3R)-3-hydroxytetradecanoyl]-alpha-D-glucosamine (MNXM1364403; chebi:71573), C29H50N3O18P2, charge -1, SMILES CCCCCCCCCCC[C@@H](O)CC(=O)O[C@@H]1[C@@H]([NH3+])[C@@H](OP(=O)([O-])OP(=O)([O-])OC[C@H]2O[C@@H](N3C=CC(=O)NC3=O)[C@H](O)[C@@H]2O)O[C@H](CO)[C@H]1O
- (3R)-3-Hydroxytetradecanoyl-[acyl-carrier protein] (MNXM728567; keggC:C04688), C14H27O2S*, charge 0, SMILES [*]SC(=O)C[C@H](O)CCCCCCCCCCC
- UDP-2-N,3-O-bis[(3R)-3-hydroxytetradecanoyl]-alpha-D-glucosamine (MNXM722355; chebi:78847), C43H75N3O20P2, charge -2, SMILES CCCCCCCCCCC[C@@H](O)CC(=O)N[C@H]1[C@@H](OP(=O)([O-])OP(=O)([O-])OC[C@H]2O[C@@H](N3C=CC(=O)NC3=O)[C@H](O)[C@@H]2O)O[C@H](CO)[C@@H](O)[C@@H]1OC(=O)C[C@H](O)CCCCCCCCCCC
- ACP (MNXM740696; seedM:cpd11493)

The same reaction in each source database:
- ModelSEED: UDP-2,3-bis(3-hydroxytetradecanoyl)glucosamine + ACP = UDP-3-O-(beta-hydroxymyristoyl)-D-glucosamine + HMA

Names: (3R)-3-hydroxymyristoyl-[acyl-carrier protein]:UDP-3-O-[(3R)-3-hydroxymyristoyl]-alpha-D-glucosamine N-acetyltransferase; R04550; UDP-3-O-(3-hydroxymyristoyl)glucosamine N-acyltransferase; UDP-3-O-(3-hydroxymyristoyl)glucosamine acyltransferase; UDP-3-O-(R-3-hydroxymyristoyl)-glucosamine N-acyltransferase; UDP-3-O-acyl-glucosamine N-acyltransferase; acyl-ACP:UDP-3-O-(3-hydroxyacyl)-GlcN N-acyltransferase; acyltransferase LpxD; firA (gene name); lpxD (gene name)
EC numbers: 2.3.1.191 (UDP-3-O-(3-hydroxymyristoyl)glucosamine N-acyltransferase)
Source identifiers: ModelSEED rxn06723
MetaNetX MNXR146624
